Modes of neurite growth inhibition of molecules expressed on CNS myelin and oligodendrocytes
Stimulating neuroregeneration as a therapeutic drug approach for traumatic brain injury. Bernhard K Mueller, et al. Br J Pharmacol. 2009 Jul;157(5):675-685. PMC2721253, F2

Modes of neurite growth inhibition of molecules expressed on CNS myelin and oligodendrocytes. RGM A has two modes of inducing growth inhibition: a trans-mode, with RGM A on myelin/oligodendrocytes binding to neuronal Neogenin and downstream activation of the Rho-Rho-kinase pathway. LMO4 is a transcriptional co-regulator, present in neurites and growth cones, stimulating the Rho pathway via an unknown mechanism. In the cis mode, RGM A expressed on neurites interacts with BMP-2/BMP-4. This complex then stimulates LIM-Kinase via activation of BMP-receptors I and II, leading to axonal growth inhibition (Figure 2 is a courtesy of Dr T. Yamashita, University of Osaka, Japan).

Text mining of the figure suggests these Homo sapiens genes: MAG, BMP4, BMP2, LINGO1, LMO4, RHO
